One subsystem of OptFlux repository model iMA871, a genome-scale metabolic model of an organism that the file does not name: 2 reactions and 2 genes.

reaction | equation | compartment | EC | gene rule | PMID
Trehalose-phosphatase | alpha,alpha-Trehalose 6-phosphate + H2O_H2O => Orthophosphate_H3O4P + alpha,alpha-Trehalose_C12H22O11 | cytoplasm | 3.1.3.12 | g119446 | -
Alpha,alpha-trehalase | H2O_H2O + alpha,alpha-Trehalose_C12H22O11 => 2 D-Glucose_C6H12O6 | cytoplasm | 3.2.1.28 | g52061 | -

Subsystem: Trehalose hydrolysis